Organism: Lactococcus lactis subsp. cremoris (strain SK11)

Member: Phosphate acyltransferase, gene plsX (LACR_0061), UniProt Q033D4, EC 2.3.1.274
  a fatty acyl-[ACP] + phosphate = an acyl phosphate + holo-[ACP] [RHEA:42292]
  Location: Cytoplasm
  Function: Catalyzes the reversible formation of acyl-phosphate (acyl-PO(4)) from acyl-[acyl-carrier-protein] (acyl-ACP). This enzyme utilizes acyl-ACP as fatty acyl donor, but not acyl-CoA.
  Evidence for the pathway: by sequence model
Member: Glycerol-3-phosphate acyltransferase, gene plsY (LACR_1064), UniProt Q02ZM1, EC 2.3.1.275
  an acyl phosphate + sn-glycerol 3-phosphate = a 1-acyl-sn-glycero-3-phosphate + phosphate [RHEA:34075]
  Location: Cell membrane; Multi-pass membrane protein
  Function: Catalyzes the transfer of an acyl group from acyl-phosphate (acyl-PO(4)) to glycerol-3-phosphate (G3P) to form lysophosphatidic acid (LPA). This enzyme utilizes acyl-phosphate as fatty acyl donor, but not acyl-CoA or acyl-ACP.
  Evidence for the pathway: by sequence model

Pathway: phospholipid metabolism (lipid metabolism) in Lactococcus lactis subsp. cremoris (strain SK11).
